Organism: Arabidopsis thaliana
EC: 1.2.1.24

Reactions catalysed
Succinic acid semialdehyde + NAD + Water => Succinic acid + NADH + Hydrogen Ion

Function
Oxidizes specifically succinate semialdehyde. Involved in plant response to environmental stress by preventing the accumulation of reactive oxygen species.

Enzyme or complex: Succinate-semialdehyde dehydrogenase, mitochondrial (ALDH5F1, UniProt Q9SAK4)